TATDN3 (Homo sapiens): relations recorded in Comparative Toxicogenomics Database
This database curates links between chemicals and genes. Its gene-to-gene pairs are inferred by rule, often only because both genes are linked to the same chemical, so the cited papers may not show a direct effect.

TATDN3 has its state changed by AQP7 [PMID 11972053, 32406909]; AQP9 [PMID 11972053, 19341753, 32406909]; AS3MT [PMID 28537708, 32406909]; CTSL [PMID 23968587, 32406909]; GSTO1 [PMID 16930657, 32406909]; PNP [PMID 12928150, 19248796, 32406909]; SLCO1B1 [PMID 16479312, 32406909].
TATDN3 is affected by acrolein [PMID 32699268]; afimoxifene [PMID 21233418]; aflatoxin B1 [PMID 30157460]; all-trans-retinoic acid [PMID 33167477]; alpha-pinene [PMID 32699268]; arsenite(3-) [PMID 32406909]; benzo[a]pyrene [PMID 27901495]; cadmium atom [PMID 35301059]; cisplatin [PMID 27392435]; copper(II) sulfate [PMID 19549813]; cyclosporin A [PMID 25562108, 27989131]; doxorubicin [PMID 29803840]; estrogen [PMID 21233418]; ozone [PMID 32699268]; resorcinol [PMID 22623647]; succimer [PMID 26378955]; sunitinib [PMID 31533062]; testosterone [PMID 33359661]; valproic acid [PMID 29154799]; volatile organic compound [PMID 32699268].
TATDN3 is in a complex with G3BP1.